GDP-4-oxo-L-fucose (cpd15472) in ModelSEED biochemistry

formula C16H21N5O15P2, charge -2, mass 585.0; SMILES C[C@@H]1OC(OP(=O)([O-])OP(=O)([O-])OC[C@H]2O[C@@H](n3cnc4c(=O)[nH]c(=N)[nH]c43)[C@H](O)[C@@H]2O)[C@@H](O)[C@H](O)C1=O; InChIKey PNHLMHWWFOPQLK-WAMCPPDZSA-L

MetaCyc CPD0-2128; BiGG gdpofuc

Formed in:
- GDP-4-dehydro-D-rhamnose <=> GDP-4-oxo-L-fucose (rxn08597)
Consumed in:
- NADPH + H+ + GDP-4-oxo-L-fucose <=> NADP + GDP-L-fucose (rxn08666)